CBSS-272569.1.peg.3198

Functional roles, each with the reactions it catalyses.

NADH-ubiquinone oxidoreductase chain L (EC 1.6.5.3)
  rxn10122: NADH [inside] + 4.5 H+ [inside] + Ubiquinone-8 [inside] => NAD [inside] + 3.5 H+ [outside] + Ubiquinol-8 [inside]

Class: Clustering-based subsystems > pH adaptation potassium efflux